MNXR196080: R07927

Reaction: (E)-4-coumaroyl-CoA (MNXM1363816) + Pelargonidin 3-glucoside (MNXM1368464) = Pelargonidin 3-(6-p-coumaroyl)glucoside (MNXM1368818) + CoA (MNXM727276)
Mass and charge balanced.
Compounds:
- (E)-4-coumaroyl-CoA (MNXM1363816; chebi:85008), C30H38N7O18P3S, charge -4, SMILES CC(C)(COP(=O)([O-])OP(=O)([O-])OC[C@H]1O[C@@H](N2C=NC3=C2N=CN=C3N)[C@H](O)[C@@H]1OP(=O)([O-])[O-])[C@@H](O)C(=O)NCCC(=O)NCCSC(=O)/C=C/C1=CC=C(O)C=C1
- Pelargonidin 3-glucoside (MNXM1368464; seedM:cpd08919), C21H20O10, charge 0, SMILES O=C1C=C(O)C=C2OC(C3=CC=C(O)C=C3)=C(O[C@@H]3O[C@H](CO)[C@@H](O)[C@H](O)[C@H]3O)C=C12
- Pelargonidin 3-(6-p-coumaroyl)glucoside (MNXM1368818; seedM:cpd15084), C30H26O12, charge 0, SMILES O=C(/C=C/C1=CC=C(O)C=C1)OC[C@H]1O[C@@H](OC2=C(C3=CC=C(O)C=C3)OC3=CC(O)=CC(=O)C3=C2)[C@H](O)[C@@H](O)[C@@H]1O
- CoA (MNXM727276; chebi:57287), C21H32N7O16P3S, charge -4, SMILES CC(C)(COP(=O)([O-])OP(=O)([O-])OC[C@H]1O[C@@H](N2C=NC3=C2N=CN=C3N)[C@H](O)[C@@H]1OP(=O)([O-])[O-])[C@@H](O)C(=O)NCCC(=O)NCCS
EC numbers: 2.3.1.-

The same reaction in each source database:
- ModelSEED rxn07717 (R07927; 4-hydroxycinnamoyl-CoA:pelargonidin-3-O-glucoside 6''-O-acyltransferase): 4-Coumaroyl-CoA + Pelargonidin 3-glucoside = CoA + Pelargonidin 3-(6-p-coumaroyl)glucoside
- ModelSEED rxn24552 (RXN-7998.c): 4-Coumaroyl-CoA + Pelargonidin 3-glucoside = CoA + pelargonidin 3-O-beta-D-p-coumaroylglucoside
